Schematic model of IL‐1B‐ and Fn‐fs‐mediated ADAMTS‐12 and ‐7 stimulation by Runx2 and Wnt/B‐catenin signalling modulation in OA‐SF
Wnt and RUNX2 mediate cartilage breakdown by osteoarthritis synovial fibroblast‐derived ADAMTS‐7 and ‐12. Selene Pérez‐García, et al. J Cell Mol Med. 2019 Jun;23(6):3974-3983. PMC6533528, F7

Schematic model of IL‐1β‐ and Fn‐fs‐mediated ADAMTS‐12 and ‐7 stimulation by Runx2 and Wnt/β‐catenin signalling modulation in OA‐SF. Synovial inflammation and cartilage ECM degradation are key events in OA pathology. SF and other cells in the joint produce proinflammatory mediators including IL‐1β. Fn‐fs are released to the microenvironment as consequence of ECM degradation. Binding of IL‐1β and Fn‐fs to their receptors, IL‐1 receptor (IL‐1R), and integrins (α, β) and Toll‐like receptors (TLRs), respectively, activates MEK‐ERK‐Runx2 axis. This activation converges in the transcription of ADAMTS‐12, with the subsequent degradation of COMP. Inhibition of MEK, and consequently ERK, with PD98059 (iERK), decreases Runx2 activation, ADAMTS‐12 transcription and COMP degradation from cartilage ECM. IL‐1β and Fn‐fs also activates Wnt/β‐catenin signalling, promoting β‐catenin binding to its nuclear cofactors TCF/LEF (T‐cell factor/lymphoid enhancer factor), and inducing ADAMTS‐7 expression, also converging in COMP cleavage from cartilage ECM. Activation of Wnt/β‐catenin by IL‐1β is mediated by induction of Wnt7B, which increases its own expression as well. Mechanisms involved in the stimulation of this signalling pathway by Fn‐fs are unknown. DKK1 inhibits this signalling pathway by blocking Wnt‐binding to its receptor, thus decreasing ADAMTS‐7 transcription and COMP degradation

Candidate Homo sapiens genes, from OCR of the figure and alias matching: COMP, WNT7B, ADAMTS12, DKK1, APC, CTNNB1, RUNX2, IL1B
